# Talnetant hydrochloride (USAN)
KEGG drug D05996

Properties:
Formula: C25H22N2O2. HCl
Exact mass: 418.1448
Mol weight: 418.91

Efficacy:
Tachykinin receptor 3 antagonist

Targets:
TACR3 (NK3R)

Pathways of the targets:
Neuroactive ligand-receptor interaction (hsa04080)

Classification:
Target-based classification of drugs > G Protein-coupled receptors > Rhodopsin family > Tachykinin > TACR3 (NK3R)

Comment:
Treatment of symptoms associated with bladder dysfunction (SABD), including urinary urgency, frequency and/or urinary incontinence (NK-3 receptor antagonist)

Cross-references:
CAS: 204519-66-4
PubChem: 47207654
LigandBox: D05996
